Automatic matches of the figure's words to Homo sapiens gene names (unchecked): ADAM17, SNW1, ADA, SMAD2, SMAD1, ADAM10, ATF4, SHH, RUNX2, HEY1, DLL1, NOTCH1, MAML1

Caption: Possible pathways underlying the DLL1/Notch signaling pathway defect. Two main pathways have been shown to be involved in osteoblast differentiation: Runt-Related Transcription Factor 2 (RUNX2) (OMIM 600211)/Receptor Activator of NF-kappa-β Ligand (RANKL) (OMIM 602642) and TGFβ Bone morphogenetic protein (BMP). Mothers against decapentaplegic homolog (SMAD) further activates the RUNX2. BMP2 (OMIM 112261) and BMP9 (OMIM 605120) are major regulatory factors in (; ) modulating the osteogenic differentiation of bone mesenchymal stem cells, advancing mineralization, increasing adherence, and facilitating the activation and expression of several markers associated with osteogenesis (). Among the main regulators affecting these pathways are WNT/β-catenin and HEY1/2 (OMIM 602953 and 604674, respectively). It has been reported that RUNX2 is upregulated by the WNT/β-catenin pathway. Moreover, it has been shown that RUNX2 is downregulated by the Notch signaling pathway. Alternatively, Notch upregulates hairy-and-enhancer-of-split-1–7 (HES1–7) and HEY1/2. These play a regulatory role downstream in the process by activating BMP, in addition to the negative feedback on RUNX2 (; ; ). The Notch signaling pathway further orchestrates the process of osteoblast differentiation through direct upregulation of RUNX2, BMP, and JNK, which activate the SMAD1 receptor by phosphorylating the linker region (; ; ; ; ; ). Green arrows indicate the upregulation of the targets. Red arrows indicate the downregulation of the targets. Small blue, up and down arrows reflect the results in the affected siblings.
Paper: Delta Like-1 Gene Mutation: A Novel Cause of Congenital Vertebral Malformation. Tlili Barhoumi, et al. Front Genet. 2019;10:534. PMC6593294, FIGURE 1
Pathway figure: Possible pathways underlying the DLL1/Notch signaling pathway defect
